Causal activity model. Organism: Mus musculus.

1. acyltransferase activity, transferring groups other than amino-acyl groups, enabled by Lipt1 [PMID 31042466, PMID 32804083]
   Dlat => Gcsh + Dlat [PMID 31042466]
   occurs in: mitochondrion [PMID 23077570]
   part of: protein lipoylation [PMID 31042466, PMID 32804083, PMID 35388219]
   is constitutively upstream of step 2 (Dlat acetyltransferase activity)

2. acetyltransferase activity, enabled by Dlat [PMID 27621431]
   part of: pyruvate catabolic process [PMID 27621431]

3. lipoyl(octanoyl) transferase activity, enabled by Lipt2 [PMID 29987032]
   input: Gcsh
   occurs in: mitochondrion [PMID 28757203]
   part of: protein lipoylation [PMID 29987032]
   provides input for step 4 (Lias lipoate synthase activity)

4. lipoate synthase activity, enabled by Lias [PMID 11389890]
   occurs in: mitochondrion [PMID 11389890]
   part of: protein lipoylation [PMID 16135825]
   provides input for step 1 (Lipt1 acyltransferase activity, transferring groups other than amino-acyl groups)

Gene products: Dlat, Gcsh, Lias, Lipt1, Lipt2

Model: Protein lipoylation 1 (Mouse)
wasDerivedFrom: gomodel:R-HSA-9857492 [IRI]